FBXW11: innate immunity interactions
Curated in InnateDB. Organism: Homo sapiens.

- CASP3 interacts with FBXW11 (physical association). anti tag coimmunoprecipitation, kidney cell line, PMID 17217622; affinity chromatography technology, PMID 17217622
- CUL1 interacts with FBXW11 (physical association). anti tag coimmunoprecipitation, kidney cell line, PMID 10321728; affinity chromatography technology, PMID 19615732; affinity chromatography technology, PMID 10321728; affinity chromatography technology, PMID 10230406; affinity chromatography technology, PMID 10644755; coimmunoprecipitation, PMID 10644755; coimmunoprecipitation, PMID 14603323; affinity chromatography technology, PMID 22851693; affinity chromatography technology, PMID 21145461; affinity chromatography technology, PMID 19150432; affinity chromatography technology, PMID 14603323; anti tag coimmunoprecipitation, epithelial cell, embryonic kidney cell line, PMID 21145461; proximity ligation assay, PMID 25241761; affinity chromatography technology, PMID 24500709; anti tag coimmunoprecipitation, PMID 18354482
- Complex of 3 interactors (ubiquitination reaction; FBXW11 as enzyme, IFNAR1 as enzyme target, CDC34 as enzyme). enzymatic study, PMID 14532120
- FBXW11 interacts with GLI2 (physical association). coimmunoprecipitation, epithelial cell, cervical cancer cell line, PMID 16651270
- FBXW11 interacts with Gli2 (physical association). anti tag coimmunoprecipitation, kidney cell line, PMID 16651270; affinity chromatography technology, PMID 16651270
- FBXW11 interacts with IFNAR1 (physical association). coimmunoprecipitation, PMID 14532120; pull down, PMID 14532120; coimmunoprecipitation, kidney cell line, PMID 15337770; coimmunoprecipitation, kidney cell line, PMID 18056411; affinity chromatography technology, PMID 14532120; affinity chromatography technology, PMID 15337770; affinity chromatography technology, PMID 18056411; anti tag coimmunoprecipitation, PMID 14532120; anti bait coimmunoprecipitation, PMID 14532120
- FBXW11 interacts with Ifnar1 (physical association). coimmunoprecipitation, PMID 14532120; pull down, PMID 14532120
- FBXW11 interacts with NEDD8 (physical association). affinity chromatography technology, PMID 21145461; anti tag coimmunoprecipitation, epithelial cell, embryonic kidney cell line, PMID 21145461
- FBXW11 interacts with PER1 (physical association). anti tag coimmunoprecipitation, kidney cell line, PMID 15917222; affinity chromatography technology, PMID 15917222
- FBXW11 interacts with RNF7 (physical association). anti tag coimmunoprecipitation, kidney cell line, PMID 17217622
- FBXW11 physically interacts with NFKBIA (physical interaction). affinity chromatography technology, PMID 12165731; pull down, PMID 10230406; pull down, PMID 12165731; enzymatic study, PMID 24912152
- NFKB1 physically interacts with FBXW11 (physical interaction). anti tag coimmunoprecipitation, epithelial cell, cervical cancer cell line, PMID 12482991
- NFKBIA interacts with FBXW11 (physical association). anti tag coimmunoprecipitation, epithelial cell, cervical cancer cell line, PMID 10066435; tandem affinity purification, PMID 14743216; affinity chromatography technology, PMID 10066435; affinity chromatography technology, PMID 10644755
- REST interacts with FBXW11 (physical association). pull down, PMID 18354483; anti tag coimmunoprecipitation, kidney cell line, PMID 18354482; affinity chromatography technology, PMID 18354482; affinity chromatography technology, PMID 22017875; affinity chromatography technology, PMID 24500709; anti bait coimmunoprecipitation, PMID 18354482
- SKP1 interacts with FBXW11 (physical association). anti tag coimmunoprecipitation, kidney cell line, PMID 10321728; affinity chromatography technology, PMID 15070733; affinity chromatography technology, PMID 19615732; mammalian protein protein interaction trap, PMID 19159283; affinity chromatography technology, PMID 10230406; affinity chromatography technology, PMID 10321728; affinity chromatography technology, PMID 10644755; coimmunoprecipitation, PMID 10644755; affinity chromatography technology, PMID 19159283; affinity chromatography technology, PMID 24500709; anti tag coimmunoprecipitation, PMID 20596027
- ZBTB46 interacts with FBXW11 (physical association). anti bait coimmunoprecipitation, epithelial cell, embryonic kidney cell line, PMID 26186194